Organism: Streptococcus pyogenes serotype M3 (strain SSI-1)

Sub-pathway: UDP-alpha-D-glucuronate from UDP-alpha-D-glucose
Step 1 of 1: UDP-glucose 6-dehydrogenase, gene hasB (SPs1848), UniProt P0DG69, EC 1.1.1.22
  UDP-alpha-D-glucose + 2 NAD(+) + H2O = UDP-alpha-D-glucuronate + 2 NADH + 3 H(+) [RHEA:23596]

Pathway: UDP-alpha-D-glucuronate biosynthesis (nucleotide-sugar biosynthesis) in Streptococcus pyogenes serotype M3 (strain SSI-1).
